bta-miR-17-5p
Bos taurus, miRTarBase

Content: experimentally tested microRNA to target interactions; genes are those of the organism named

Repressed targets with strong evidence (1):
- HMGB3 (high mobility group box 3): Luciferase reporter assay (site uucuccucacucugugcacuuug); PMID 23206268
